One subsystem of rhto, a genome-scale metabolic model of Rhodotorula toruloides: 10 reactions and 2 genes.

- ATP [cytoplasm] + H2O [cytoplasm] + lauroyl-CoA [cytoplasm] → ADP [cytoplasm] + H+ [cytoplasm] + lauroyl-CoA [peroxisome] + phosphate [cytoplasm]. fatty acyl-CoA transport via ABC system (C12:0), encoded by RHTO_06195 and RHTO_04105. Identified from homology to Yarrowia lipolytica
- ATP [cytoplasm] + H2O [cytoplasm] + myristoyl-CoA [cytoplasm] → ADP [cytoplasm] + H+ [cytoplasm] + myristoyl-CoA [peroxisome] + phosphate [cytoplasm]. fatty acyl-CoA transport via ABC system (C14:0), encoded by RHTO_06195 and RHTO_04105. Identified from homology to Yarrowia lipolytica
- ATP [cytoplasm] + H2O [cytoplasm] + palmitoyl-CoA [cytoplasm] → ADP [cytoplasm] + H+ [cytoplasm] + palmitoyl-CoA [peroxisome] + phosphate [cytoplasm]. fatty acyl-CoA transport via ABC system (C16:0), encoded by RHTO_06195 and RHTO_04105. Identified from homology to Yarrowia lipolytica
- ATP [cytoplasm] + H2O [cytoplasm] + palmitoleoyl-CoA(4-) [cytoplasm] → ADP [cytoplasm] + H+ [cytoplasm] + phosphate [cytoplasm] + palmitoleoyl-CoA(4-) [peroxisome]. fatty acyl-CoA transport via ABC system (C16:1), encoded by RHTO_06195 and RHTO_04105. Identified from homology to Yarrowia lipolytica
- ATP [cytoplasm] + H2O [cytoplasm] + stearoyl-CoA [cytoplasm] → ADP [cytoplasm] + H+ [cytoplasm] + phosphate [cytoplasm] + stearoyl-CoA [peroxisome]. fatty acyl-CoA transport via ABC system (C18:0), encoded by RHTO_06195 and RHTO_04105. Identified from homology to Yarrowia lipolytica
- ATP [cytoplasm] + H2O [cytoplasm] + oleoyl-CoA [cytoplasm] → ADP [cytoplasm] + H+ [cytoplasm] + oleoyl-CoA [peroxisome] + phosphate [cytoplasm]. fatty acyl-CoA transport via ABC system (C18:1), encoded by RHTO_06195 and RHTO_04105. Identified from homology to Yarrowia lipolytica
- ATP [cytoplasm] + H2O [cytoplasm] + icosanoyl-CoA [cytoplasm] → ADP [cytoplasm] + H+ [cytoplasm] + phosphate [cytoplasm] + icosanoyl-CoA [peroxisome]. fatty acyl-CoA transport via ABC system (C20:0), encoded by RHTO_06195 and RHTO_04105. Identified from homology to Yarrowia lipolytica
- ATP [cytoplasm] + H2O [cytoplasm] + docosanoyl-CoA [cytoplasm] → ADP [cytoplasm] + H+ [cytoplasm] + phosphate [cytoplasm] + docosanoyl-CoA [peroxisome]. fatty acyl-CoA transport via ABC system (C22:0), encoded by RHTO_06195 and RHTO_04105. Identified from homology to Yarrowia lipolytica
- ATP [cytoplasm] + H2O [cytoplasm] + tetracosanoyl-CoA [cytoplasm] → ADP [cytoplasm] + H+ [cytoplasm] + phosphate [cytoplasm] + tetracosanoyl-CoA [peroxisome]. fatty acyl-CoA transport via ABC system (C24:0), encoded by RHTO_06195 and RHTO_04105. Identified from homology to Yarrowia lipolytica
- ATP [cytoplasm] + H2O [cytoplasm] + hexacosanoyl-CoA [cytoplasm] → ADP [cytoplasm] + H+ [cytoplasm] + hexacosanoyl-CoA [peroxisome] + phosphate [cytoplasm]. fatty acyl-CoA transport via ABC system (C26:0), encoded by RHTO_06195 and RHTO_04105. Identified from homology to Yarrowia lipolytica

Genes: RHTO_06195, RHTO_04105

Subsystem: ABC transporters